toxB protein, Clostridium difficile
Mus musculus, Comparative Toxicogenomics Database, MeSH C031815

Effects on cell and tissue processes:
- toxB protein, Clostridium difficile inhibits the reaction [Lovastatin results in increased apoptotic process], in Myocytes, Cardiac, Cells, Cultured (PMID 16234849)
